EC 2.1.3.3: ornithine carbamoyltransferase (BRENDA) (part 3 of 5)
Reaction: Carbamoyl phosphate + L-ornithine = phosphate + L-citrulline

Protein in Pyrococcus furiosus: studied in [Legrain 1997, Villeret 1998, Roovers 2001, Massant 2003, Massant 2004, Van de Casteele 1990]; argF (Q51742) [Roovers 1997, Massant 2002]
Substrates and products in Pyrococcus furiosus: carbamoyl phosphate + L-ornithine -> phosphate + L-citrulline [Legrain 1997, Roovers 2001, Van de Casteele 1990, Massant 2002]
Inhibitors (-) in Pyrococcus furiosus: Delta-N-Phosphonoacetyl-L-ornithine [Legrain 1997]
Ki in Pyrococcus furiosus: 0.01 mM for Delta-N-Phosphonoacetyl-L-ornithine [Legrain 1997]
kcat in Pyrococcus furiosus: 370 s-1 for ornithine (at 30°C) [Roovers 2001]; 500 s-1 for ornithine (at 55°C) [Roovers 2001]; 2200 s-1 for ornithine (Y227C/E277G double mutant, at 30°C) [Roovers 2001]; 2900 s-1 for ornithine (A240D/E277G double mutant, at 30°C) [Roovers 2001]; 3500 s-1 for ornithine (Y227C/E277G double mutant, at 55°C) [Roovers 2001]; 4300 s-1 for ornithine (A240D/E277G double mutant, at 55°C) [Roovers 2001]
Specific activity in Pyrococcus furiosus: 0.43 µmol/min/mg (pH 8.0, 55°C, activity in cell culture in growth medium with 0.5% peptone and 0.1% yeast extract) [Van de Casteele 1990]
Function in Pyrococcus furiosus: physiological function (physically interacting with each other, carbamate kinase and ornithine carbamoyltransferase prevent thermodenaturation of carbamoyl phosphate (a precursor of pyrimidines and arginine, which is an extremely labile and potentially toxic intermediate) in the aqueous cytoplasmic environment. The carbamoyl phosphate channelling complex involves carbamate kinase, ornithine carbamoyltransferase and aspartate carbamoyltransferase) [Massant 2004]; metabolism (carbamoyl-phosphate synthetase and ornithine carbamoyltransferase form an efficient channeling cluster for carbamoyl phosphate, an extremely thermolabile and potentially toxic metabolic intermediate. Therefore, by physically interacting with each other, carbamoyl-phosphate synthetase and ornithine carbamoyltransferase prevent the thermodenaturation of carbamoyl phosphate in the aqueous cytoplasmic environment) [Massant 2002]
Expression in Pyrococcus furiosus: threefold repression of enzyme formation by arginine [Van de Casteele 1990]
Variants in Pyrococcus furiosus: A240D (10fold increase of Km at 55°C) [Roovers 2001]; E277G (14fold increase of Km at 55°C) [Roovers 2001]; Y227D (slight increase of Km at 55°C) [Roovers 2001]
Subunits in Pyrococcus furiosus: dodecamer (four catalytic trimers disposed in a tetrahedral manner, crystallization data) [Massant 2003]
Molecular weight in Pyrococcus furiosus: 400000 Da (gel filtration) [Legrain 1997]
pH optimum in Pyrococcus furiosus: 6.5 (at 55°C) [Legrain 1997]; 7 (assay at) [Roovers 1997]; 8 (assay at) [Van de Casteele 1990]; 7.2 (assay at) [Massant 2002]
Temperature optimum in Pyrococcus furiosus: 37 °C (assay at) [Roovers 1997]; 55 °C (assay at) [Van de Casteele 1990]; 60 °C (assay at) [Massant 2002]
Thermal stability in Pyrococcus furiosus: 100 °C (half-life, 30-40 min, presence of ornithine and/or phosphate protects) [Legrain 1997]; extremely thermostable, result of strengthening of the intersubunit interactions in a trimer and oligomerization of trimers into dodecamer [Massant 2003]
Stability in Pyrococcus furiosus: in Saccharomyces cerevisiae extracts the enzyme remains as stable as in Pyrococcus furiosus extracts [Roovers 1997]
Crystal structure in Pyrococcus furiosus: hanging-drop vapor diffusion, 1/1 mixture of 12 mg/ml enzyme solution and a reservoir solution containing 1 M NaCl, 100 mM acetate buffer, pH 4.0, crystals are obtained after 7-10 days, X-ray structure at 2.7 A resolution [Villeret 1998]; dodecamer, four catalytic trimers disposed in a tetrahedral manner [Massant 2003]
Cloning in Pyrococcus furiosus: expression in Saccharomyces cerevisiae [Legrain 1997]; expression of wild-type, Y227C, A240D, E277G, Y227C/E277G and A240D/E277G mutant enzyme in Saccharomyces cerevisiae [Roovers 2001]; expression in Escherichia coli and in Saccharomyces cerevisiae [Roovers 1997]
Purification in Pyrococcus furiosus: ammonium sulfate, DEAE-Sepharose, ornithine[AcPO(OH)2]-Sepharose [Legrain 1997]; recombinant enzyme, Mono Q, arginine-Sepharose column [Roovers 2001]
Names used in Pyrococcus furiosus: otcase [Massant 2004, Roovers 1997, Massant 2002]; ArgF [Roovers 1997]; ornithine carbamoyltransferase [Van de Casteele 1990]

Protein in Bos taurus: studied in [Marshall 1972a, Marshall 1972b, Marshall 1972c, Tsuji 1985, Mori 1977, Marshall 1980]
Substrates and products in Bos taurus: carbamoyl phosphate + L-ornithine -> phosphate + L-citrulline [Marshall 1972a, Marshall 1972c, Tsuji 1985, Mori 1977, Marshall 1980]; carbamoyl phosphate + L-ornithine -> phosphate + L-citrulline (highly specific for L-ornithine at pH 8.0) [Marshall 1972b]; carbamoyl phosphate + lysine -> phosphate + homocitrulline (at alkaline pH) [Marshall 1972b]
Inhibitors (-) in Bos taurus: DL-2-Amino-5-hydroxypentanoic acid [Marshall 1972b]; L-2,4-diaminobutyric acid [Marshall 1972b]; L-2-aminobutyrate (L-isomer) [Marshall 1972b]; L-alanine [Marshall 1972b]; L-leucine [Marshall 1972b]; L-norleucine [Marshall 1972b]; L-norvaline [Marshall 1972b]; 2,4,6-Trinitrobenzenesulfonate [Marshall 1972c]; 5,5'-dithiobis(2-nitrobenzoate) [Marshall 1972c]; cystamine (complete inactivation, activity is completely recovered by incubation with 20 mM dithiothreitol) [Marshall 1972c]; dithiodiglycol (100 mM, inactivation at pH 9,0) [Marshall 1972c]; iodoacetate [Marshall 1972c]; effects of chemical modifications of specific residues on ligand binding and enzymatic activity [Marshall 1972c]; p-hydroxymercuribenzoate (inhibition is completely reversed by 2-mercaptoethanol) [Marshall 1972c]; Delta-N-Phosphonoacetyl-L-ornithine (competitive vs. carbamoylphosphate; transition state analogue) [Mori 1977]; 5,5'-dithiobis(2-nitrobenzoate) (complete inactivation at alkaline pH) [Marshall 1980]
Ki in Bos taurus: 0.0000047 mM for Delta-N-Phosphonoacetyl-L-ornithine (at pH 8.5) [Mori 1977]; 0.000007 mM for Delta-N-Phosphonoacetyl-L-ornithine (at pH 7.2) [Mori 1977]
kcat in Bos taurus: 187 s-1 for ornithine [Marshall 1972b]
Specific activity in Bos taurus: 780 µmol/min/mg [Marshall 1972a]
Source tissue in Bos taurus: liver [Marshall 1972a, Marshall 1972b, Mori 1977, Marshall 1980]; liver (ureotelic vertebrates) [Tsuji 1985]
Subunits in Bos taurus: trimer (3 * 37800, SDS-PAGE) [Marshall 1972a]
Molecular weight in Bos taurus: 37800 Da (3 * 37800, SDS-PAGE) [Marshall 1972a]; 108000 Da (sedimentation equilibrium measurement) [Marshall 1972a]
pH optimum in Bos taurus: 8.5 [Marshall 1972b]
Purification in Bos taurus: ammonium sulfate [Marshall 1972a]
Renaturation in Bos taurus: effect of pH and temperature on the rate of renaturation of guanidine-HCl dissociated enzyme, approx. 90% recovery at 25°C and pH 7.0 [Marshall 1972a]

Protein in Moritella abyssi: studied in [Xu 2003]
Substrates and products in Moritella abyssi: carbamoyl phosphate + L-ornithine -> phosphate + L-citrulline [Xu 2003]
Inhibitors (-) in Moritella abyssi: Delta-N-Phosphonoacetyl-L-ornithine (weak) [Xu 2003]; L-ornithine [Xu 2003]
Ki in Moritella abyssi: 0.0115 mM for Delta-N-Phosphonoacetyl-L-ornithine (pH 9.0, 20°C) [Xu 2003]
KM in Moritella abyssi: 0.9 mM for Carbamoyl phosphate (pH 9.0, 30°C) [Xu 2003]; 1 mM for Carbamoyl phosphate (pH 9.0, 20°C) [Xu 2003]; 1.1 mM for Carbamoyl phosphate (pH 9.0, 5°C) [Xu 2003]; 1.78 mM for L-ornithine (pH 9.0, 5°C) [Xu 2003]; 3.34 mM for L-ornithine (pH 9.0, 10°C) [Xu 2003]; 5.67 mM for L-ornithine (pH 9.0, 15°C) [Xu 2003]; 8 mM for L-ornithine (pH 9.0, 20°C) [Xu 2003]; 22.49 mM for L-ornithine (pH 9.0, 25°C) [Xu 2003]; 45 mM for L-ornithine (pH 9.0, 30°C) [Xu 2003]
kcat in Moritella abyssi: 235 s-1 for L-ornithine (pH 9.0, 5°C) [Xu 2003]; 382 s-1 for L-ornithine (pH 9.0, 10°C) [Xu 2003]; 546 s-1 for L-ornithine (pH 9.0, 15°C) [Xu 2003]; 690 s-1 for L-ornithine (pH 9.0, 30°C) [Xu 2003]; 694 s-1 for L-ornithine (pH 9.0, 20°C) [Xu 2003]; 750 s-1 for L-ornithine (pH 9.0, 25°C) [Xu 2003]
Subunits in Moritella abyssi: dodecamer [Xu 2003]; in presence of up to 1 M Nacl, amount of dodecamer increases [Xu 2003]; trimer [Xu 2003]
pH range in Moritella abyssi: 9-10 [Xu 2003]
Temperature range in Moritella abyssi: 23-25 °C [Xu 2003]
Thermal stability in Moritella abyssi: 5 °C (37% residual activity) [Xu 2003]; 50 °C (potassium phosphate pH 7.0, half-life 60 min, PIPES-NaOH pH 7.0, half-life 14 min, Tris-HCl, pH 7.5, half-life 9 min) [Xu 2003]; 55 °C (potassium phosphate pH 7.0, half-life 40 min, PIPES-NaOH pH 7.0, half-life 4.5 min, Tris-HCl, pH 7.5, half-life 3 min) [Xu 2003]; 60 °C (potassium phosphate pH 7.0, half-life 2 min) [Xu 2003]

Protein in Thermus thermophilus: studied in [Sanchez 1997]; argF (Q5SJ15) (gene argF) [Sundaresan 2015]
Natural substrates and products in Thermus thermophilus: carbamoyl phosphate + L-ornithine -> phosphate + L-citrulline [Sundaresan 2015]
Substrates and products in Thermus thermophilus: carbamoyl phosphate + L-ornithine -> phosphate + L-citrulline [Sanchez 1997]; both substrates are unable to bind in a proper orientation in the active site pocket and this can be due to the differently oriented side chains. This suggests that the active site geometry should also undergo fine tuning besides the large structural changes as the enzyme switches from completely open to a substrate bound closed state [Sundaresan 2015]
Inhibitors (-) in Thermus thermophilus: delta-N-(phosphonacetyl)-L-ornithine [Sanchez 1997]; Delta-N-Phosphonoacetyl-L-ornithine [Sanchez 1997]; phosphate [Sanchez 1997]
Ki in Thermus thermophilus: 0.00001 mM for delta-N-(phosphonacetyl)-L-ornithine [Sanchez 1997]
Specific activity in Thermus thermophilus: 3.33 µmol/min/mg (recombinant enzyme) [Sanchez 1997]
Function in Thermus thermophilus: the putative L-ornithine binding residues in aTtOTCase are Asn164, Asn165, Asp220, Ser224 and Met225. The active site geometry of the enzyme is unique among its homologs where the side chain of certain residues (Leu57, Arg58 and Arg288) is oriented differently, substrate binding in the enzyme, docking of carbamoyl phosphate (CP) and ornithine, structure analysis, overview [Sundaresan 2015]
Subunits in Thermus thermophilus: trimer (3 * 36000, SDs-PAGE) [Sanchez 1997]
Molecular weight in Thermus thermophilus: 36000 Da (3 * 36000, SDs-PAGE) [Sanchez 1997]; 110000 Da (gel filtration) [Sanchez 1997]
pH optimum in Thermus thermophilus: 8 (at an ornithine concentration around the Km value, at higher concetration the pH optimum shifts to pH 7.0) [Sanchez 1997]
Temperature optimum in Thermus thermophilus: 65 °C [Sanchez 1997]
Thermal stability in Thermus thermophilus: 85 °C (half-life: 18 min, 10 mM ornithine and phosphate increase half-life 5fold and 7fold respectively) [Sanchez 1997]
Crystal structure in Thermus thermophilus: purified enzyme, sitting drop vapor diffusion method, mixing of 0.001 ml of protein in 20 mM Tris-HCl, pH 8.0, and 200 mM NaCl, with 0.001 ml of well solution containing 10% PEG 4000, 0.1 M NaCl, 0.1 M HEPES-Na, pH 7.5, 20°C, 1 week, X-ray diffraction structure determination and analysis at 2.0 A resolution, modeling [Sundaresan 2015]
Cloning in Thermus thermophilus: expression in Escherichia coli [Sanchez 1997]; gene argF [Sundaresan 2015]
Purification in Thermus thermophilus: recombinant enzyme, thermodenaturation at 85°C, delta-N-(phosphonacetyl)-L-ornithine affinity chromatography [Sanchez 1997]
Names used in Thermus thermophilus: aTtOTCase [Sundaresan 2015]; ornithine transcarbamylase [Sundaresan 2015]; otcase [Sundaresan 2015]

Protein in Canavalia lineata: studied in [Lee 1998, Lee 2000]; 2 isoforms [Lee 2001]
Natural substrates and products in Canavalia lineata: carbamoyl phosphate + canaline -> O-ureidohomoserine + phosphate (66fold higher activity with canaline than with ornithine, enzyme may play a role in canavanine synthesis) [Lee 2000]
Substrates and products in Canavalia lineata: carbamoyl phosphate + L-ornithine -> phosphate + L-citrulline [Lee 1998]; carbamoyl phosphate + canaline -> O-ureidohomoserine + phosphate (66fold higher activity with canaline than with ornithine) [Lee 2000]; carbamoyl phosphate + canaline -> O-ureidohomoserine + phosphate (isoform 2 shows 13times higher canaline-dependent transcarbamoylase activity than ornithine-dependent transcarbamoylase activity) [Lee 2001]; carbamoyl phosphate + L-ornithine -> phosphate + L-citrulline (isoform 1 shows 14times higher ornithine-dependent transcarbamoylase activity than canaline-dependent transcarbamoylase activity) [Lee 2001]
Specific activity in Canavalia lineata: 0.0928 µmol/min/mg (isoenzyme 2 with ornithine) [Lee 2001]; 0.574 µmol/min/mg (isoenzyme 1 with canaline) [Lee 2001]; 1.24 µmol/min/mg (isoenzyme 2 with canaline) [Lee 2001]; 8.31 µmol/min/mg (isoenzyme 1 with ornithine) [Lee 2001]
Source tissue in Canavalia lineata: leaf [Lee 1998, Lee 2001]
Variants in Canavalia lineata: H121R (isoform 2, 80% increase in ornithine dependent activity, 64% decrease in canaline-dependent activity) [Lee 2001]; L118M (isoform 2, 515% increase in ornithine dependent activity, 54% decrease in canaline-dependent activity) [Lee 2001]; L118M (isoform 2, 617% increase in ornithine dependent activity, 55% decrease in canaline-dependent activity) [Lee 2001]
Subunits in Canavalia lineata: trimer [Lee 1998]; trimer (3 * 36000, SDs-PAGE) [Lee 2000]
Molecular weight in Canavalia lineata: 109000 Da [Lee 1998, Lee 2000]; 36000 Da (3 * 36000, SDs-PAGE) [Lee 2000]
pH optimum in Canavalia lineata: 8 [Lee 1998]; 8 (with canaline) [Lee 2000]; 8.5 (with ornithine) [Lee 2000]
Cloning in Canavalia lineata: expression of isoform 1 and 2 in Escherichia coli [Lee 2001]

Protein in Pseudomonas savastanoi: pv. phaseolicola [Templeton 2005]
Reaction and mechanism in Pseudomonas savastanoi: carbamoyl phosphate + L-ornithine = phosphate + L-citrulline (ordered mechanism with carbamoyl phosphate first substrate to bind) [Templeton 2005]
Substrates and products in Pseudomonas savastanoi: carbamoyl phosphate + diaminobutane -> phosphate + ? [Templeton 2005]; carbamoyl phosphate + L-lysine -> phosphate + ? [Templeton 2005]; carbamoyl phosphate + L-ornithine -> phosphate + L-citrulline [Templeton 2005]
Inhibitors (-) in Pseudomonas savastanoi: Carbamoyl phosphate [Templeton 2005]; diaminobutyric acid [Templeton 2005]; L-norvaline [Templeton 2005]; L-ornithine [Templeton 2005]; phosphate (competitive) [Templeton 2005]
Ki in Pseudomonas savastanoi: 0.151 mM for Carbamoyl phosphate (pH 8.5, 37°C) [Templeton 2005]; 1.1 mM for diaminobutyric acid (pH 8.5, 37°C) [Templeton 2005]; 1.7 mM for L-norvaline (pH 8.5, 37°C) [Templeton 2005]; 1.9 mM for L-ornithine (pH 8.5, 37°C) [Templeton 2005]; 3.8 mM for phosphate (pH 8.5, 37°C) [Templeton 2005]
KM in Pseudomonas savastanoi: 0.09 mM for Carbamoyl phosphate (pH 8.5, 37°C) [Templeton 2005]; 1.1 mM for L-ornithine (pH 8.5, 37°C) [Templeton 2005]; 25 mM for L-lysine (pH 8.5, 37°C) [Templeton 2005]; 43.5 mM for Diaminobutane (pH 8.5, 37°C) [Templeton 2005]
kcat in Pseudomonas savastanoi: 0.0036 s-1 for L-lysine (pH 8.5, 37°C) [Templeton 2005]; 0.025 s-1 for Diaminobutane (pH 8.5, 37°C) [Templeton 2005]; 49 s-1 for L-ornithine (pH 8.5, 37°C) [Templeton 2005]
Names used in Pseudomonas savastanoi: ROTCase [Templeton 2005]

Protein in Pisum sativum: studied in [Siocum 1991, De Ruiter 1985, Eid 1974, Abdelal 1977, Lee 1998]
Substrates and products in Pisum sativum: carbamoyl phosphate + L-ornithine -> phosphate + L-citrulline [Siocum 1991, De Ruiter 1985, Eid 1974, Abdelal 1977, Lee 1998]
Inhibitors (-) in Pisum sativum: phosphate [De Ruiter 1985]; Tris (50 mM, more than 80% inhibition) [Lee 1998]
Ki in Pisum sativum: 1.1-1.3 mM for phosphate (chloroplast enzyme) [De Ruiter 1985]
Specific activity in Pisum sativum: 139 µmol/min/mg [Siocum 1991]; 157.8 µmol/min/mg [De Ruiter 1985]
Source tissue in Pisum sativum: leaf [Siocum 1991, De Ruiter 1985, Lee 1998]; seedling (shoot) [De Ruiter 1985]; seedling [Eid 1974]
Subunits in Pisum sativum: trimer (3 * 36500, SDS-PAGE) [Siocum 1991]; trimer [Abdelal 1977, Lee 1998]
Molecular weight in Pisum sativum: 36500 Da (3 * 36500, SDS-PAGE) [Siocum 1991]; 108200 Da (gel filtration) [Siocum 1991]; 77600 Da (gel filtration) [De Ruiter 1985]
pH optimum in Pisum sativum: 8.3 [De Ruiter 1985]; 7 (enzyme 2) [Eid 1974]; 9 (enzyme 1) [Eid 1974]; 8 [Abdelal 1977, Lee 1998]
Purification in Pisum sativum: single step procedure using delta-N-(phosphonoacetyl)-L-ornithine-Sepharose 6B affinity chromatography [Siocum 1991]; ammonium sulfate, heat treatment, celite, DEAE-Sephadex A-50, Sephacryl S-200, partial purification [De Ruiter 1985]; ammonium sulfate, DEAE-cellulose, isoforms 1 and 2 [Eid 1974]

Protein in Mycobacterium tuberculosis variant bovis: BCG cells [Timm 1992]; argF (P0A5M9) (gene MB1684) [Zhao 2014]
Natural substrates and products in Mycobacterium tuberculosis variant bovis: carbamoyl phosphate + L-ornithine -> phosphate + L-citrulline [Zhao 2014]
Substrates and products in Mycobacterium tuberculosis variant bovis: carbamoyl phosphate + L-ornithine -> phosphate + citrulline [Timm 1992]
Inhibitors (-) in Mycobacterium tuberculosis variant bovis: arginine [Timm 1992]
Ki in Mycobacterium tuberculosis variant bovis: 8.2 mM for arginine (determined in the presence of 0.5 mM ornithine and 0.5 mM carbamoylphosphate) [Timm 1992]
KM in Mycobacterium tuberculosis variant bovis: 0.625 mM for Carbamoyl phosphate (pH 8.5, 10 mM fixed substrate) [Timm 1992]; 0.85 mM for ornithine (pH 8.5, 10 mM fixed substrate) [Timm 1992]
Function in Mycobacterium tuberculosis variant bovis: physiological function (the enzyme induces proinflammatory cytokine gene expression by activating NF-kappaB in macrophages of the bovine host. The enzyme plays a role in induction of upregulation of interferon-gamma and proinflammatory cytokines (interleukin-1beta, IL-6, and tumor necrosis factor-alpha) in Bos taurus Ana-1 macrophages) [Zhao 2014]
Subunits in Mycobacterium tuberculosis variant bovis: trimer (3 * 38000, PAGE) [Timm 1992]; x * 39000, untagged enzyme, SDS-PAGE, x * 41000, recombinant His-tagged enzyme, SDS-PAGE [Zhao 2014]
Molecular weight in Mycobacterium tuberculosis variant bovis: 38000 Da (3 * 38000, PAGE) [Timm 1992]; 110000 Da (gel filtration) [Timm 1992]; 39000 Da (x * 39000, untagged enzyme, SDS-PAGE, x * 41000, recombinant His-tagged enzyme, SDS-PAGE) [Zhao 2014]; 41000 Da (x * 39000, untagged enzyme, SDS-PAGE, x * 41000, recombinant His-tagged enzyme, SDS-PAGE) [Zhao 2014]
pH optimum in Mycobacterium tuberculosis variant bovis: 8.5 (in 50 mM EDTA/NaOH buffer) [Timm 1992]
Cloning in Mycobacterium tuberculosis variant bovis: expression in Escherichia coli [Timm 1992]; gene MB1684, recombinant expression of His-tagged enzyme in Escherichia coli strain BL21(DE3)pLysS [Zhao 2014]
Purification in Mycobacterium tuberculosis variant bovis: recombinant His-tagged enzyme from Escherichia coli strain BL21(DE3)pLysS by nickel affinity chromatography [Zhao 2014]
Names used in Mycobacterium tuberculosis variant bovis: otcase [Timm 1992]; carbamoyltransferase [Zhao 2014]; MB1684 [Zhao 2014]

Protein in Giardia intestinalis: studied in [Galkin 2009]
Substrates and products in Giardia intestinalis: carbamoyl phosphate + L-ornithine <=> phosphate + L-citrulline [Galkin 2009]; phosphate + L-citrulline <=> carbamoyl phosphate + L-ornithine [Galkin 2009]
Inhibitors (-) in Giardia intestinalis: delta-N-(phosphonacetyl)-L-ornithine [Galkin 2009]
Ki in Giardia intestinalis: 0.000025 mM for delta-N-(phosphonacetyl)-L-ornithine (pH 8.0, 37°C) [Galkin 2009]
KM in Giardia intestinalis: 0.11 mM for L-ornithine (pH 8.0, 37°C) [Galkin 2009]; 0.13 mM for Carbamoyl phosphate (pH 8.0, 37°C) [Galkin 2009]; 2.3 mM for phosphate (pH 8.0, 37°C) [Galkin 2009]; 10.4 mM for L-citrulline (pH 8.0, 37°C) [Galkin 2009]
kcat in Giardia intestinalis: 7.9 s-1 for phosphate (pH 8.0, 37°C) [Galkin 2009]; 8.1 s-1 for L-citrulline (pH 8.0, 37°C) [Galkin 2009]; 82 s-1 for Carbamoyl phosphate (pH 8.0, 37°C) [Galkin 2009]; 94.2 s-1 for L-ornithine (pH 8.0, 37°C) [Galkin 2009]
kcat/KM in Giardia intestinalis: 780 mM-1 s-1 for L-citrulline (pH 8.0, 37°C) [Galkin 2009]; 3400 mM-1 s-1 for phosphate (pH 8.0, 37°C) [Galkin 2009]; 650000 mM-1 s-1 for Carbamoyl phosphate (pH 8.0, 37°C) [Galkin 2009]; 880000 mM-1 s-1 for L-ornithine (pH 8.0, 37°C) [Galkin 2009]
Subunits in Giardia intestinalis: trimer (3 * 36494, calculated) [Galkin 2009]
Molecular weight in Giardia intestinalis: 36494 Da (3 * 36494, calculated) [Galkin 2009]; 90000 Da (gel filtration) [Galkin 2009]
Crystal structure in Giardia intestinalis: one protein molecule per asymmetric unit, trimeric structure [Galkin 2009]
Cloning in Giardia intestinalis: expression in Escherichia coli [Galkin 2009]

Protein in Ovis aries: studied in [De Gregorio 2003]
Substrates and products in Ovis aries: carbamoyl phosphate + L-ornithine -> phosphate + L-citrulline [De Gregorio 2003]
KM in Ovis aries: 0.033 mM for Carbamoylphosphate (37°C, pH 8.6) [De Gregorio 2003]; 0.087 mM for Carbamoylphosphate (37°C, pH 8.2) [De Gregorio 2003]; 0.25 mM for Carbamoylphosphate (37°C, pH 9.0) [De Gregorio 2003]; 0.25 mM for L-ornithine (37°C, pH 8.6) [De Gregorio 2003]; 0.33 mM for L-ornithine (37°C, pH 8.2) [De Gregorio 2003]; 0.45 mM for L-ornithine (37°C, pH 9.0) [De Gregorio 2003]
Source tissue in Ovis aries: liver [De Gregorio 2003]
Subunits in Ovis aries: trimer (3 * 34000, SDS-PAGE) [De Gregorio 2003]
Molecular weight in Ovis aries: 34000 Da (3 * 34000, SDS-PAGE) [De Gregorio 2003]; 102000 Da (gel filtration) [De Gregorio 2003]
pH optimum in Ovis aries: 8.2 (at 10 mM ornithine) [De Gregorio 2003]; 8.6 (at 0.025 mM ornithine) [De Gregorio 2003]
Thermal stability in Ovis aries: 50 °C (41 min, 50% residual activity) [De Gregorio 2003]; 55 °C (16 min, 50% residual activity) [De Gregorio 2003]; 63 °C (presence of 20 mM carbamoylphosphate plus 20 mM L-norvaline, stable) [De Gregorio 2003]; 63 °C (presence of 20 mM carbamoylphosphate, 15 min, 50% residual activity) [De Gregorio 2003]; 63 °C (presence of 20 mM ornithine, 3 min, 50% residual activity) [De Gregorio 2003]
Storage in Ovis aries: -20°C, 25 mM sodium phosphate, 10 mM carbamoylphosphate, 25 mM norvalien, pH 7.0, stable for months [De Gregorio 2003]

Protein in Listeria monocytogenes: gene lmo0036 [Chen 2011]
Natural substrates and products in Listeria monocytogenes: carbamoyl phosphate + L-ornithine <=> L-citrulline + phosphate [Chen 2011]; Lmo0036 is an ornithine carbamoyltransferase and also a putrescine carbamoyltransferase, EC 2.1.3.6, catalysing reversible ornithine and putrescine carbamoyltransfer reactions [Chen 2011]
Specific activity in Listeria monocytogenes: 0.12 µmol/min/mg (catabolic reaction, pH 5.0-6.0, 37°C) [Chen 2011]; 3.59 µmol/min/mg (anabolic reaction, pH 10.0, 37°C) [Chen 2011]
Function in Listeria monocytogenes: malfunction (absence of this enzyme impairs the growth of Listeria under mild acidic conditions at pH 4.8 and reduced its survival in synthetic human gastric fluid at pH 2.5, corresponding to a loss in ammonia production) [Chen 2011]; metabolism (catabolic ornithine and putrescine carbamoyltransfer reactions constitute the second step of arginine deiminase and agmatine deiminase pathways. However, the equilibrium of in vitro carbamoyltransfer reactions is overwhelmingly towards the anabolic direction, suggesting that catabolic carbamoyltransferase is probably the limiting step of the pathways. lmo0036 is induced at the transcriptional level when Listeria monocytogenes is subjected to low-pH stress. Its expression product in Escherichia coli exhibits higher catabolic carbamoyltransfer activities under acidic conditions) [Chen 2011]; physiological function (Lmo0036 is responsible for acid tolerance at both sublethal and lethal pH levels and plays a possible role in Listeria virulence) [Chen 2011]
Variants in Listeria monocytogenes: construction of a lmo0036 knockout mutant by homologous recombination using for in-frame deletion of the whole length of lmo0036 [Chen 2011]
pH optimum in Listeria monocytogenes: 5-6 (catabolic reaction) [Chen 2011]; 10 (anabolic reaction) [Chen 2011]
pH range in Listeria monocytogenes: 4-11 (activity range, anabolic and catabolic reactions) [Chen 2011]
Temperature optimum in Listeria monocytogenes: 37 °C (assay at) [Chen 2011]
Cloning in Listeria monocytogenes: gene lmo0036, phylogenetic tree, quantitative real-time PCR expresion analysis at different acidic conditions, overview [Chen 2011]
Names used in Listeria monocytogenes: anabolic ornithine carbamoyltransferase [Chen 2011]; AOTC [Chen 2011]; catabolic ornithine carbamoyltransferase [Chen 2011]; cOTC [Chen 2011]; Lmo0036 [Chen 2011]; ornithine carbamoyltransferase [Chen 2011]

References:
[Marshall 1972a] Marshall, M.; Cohen, P.P. Ornithine transcarbamylase from Streptococcus faecalis and bovine liver. I. Isolation and subunit structure (1972), J. Biol. Chem., 247, 1641-1653.
[Marshall 1972b] Marshall, M.; Cohen, P.P. Ornithine transcarbamylase from Streptococcus faecalis and bovine liver. II. Multiple binding sites for carbamyl-P and L-norvaline, correlation with steady state kinetics (1972), J. Biol. Chem., 247, 1654-1668.
[Marshall 1972c] Marshall, M.; Cohen, P.P. Ornithine transcarbamylase from Streptococcus faecalis and bovine liver. 3. Effects of chemical modifications of specific residues on ligand binding and enzymatic activity (1972), J. Biol. Chem., 247, 1669-1682.
[Tsuji 1985] Tsuji, S.; Kanazawa, S.; Fukushina, T.; Oda, S. Some characteristics of hepatic ornithine transcarbamylase from the house musk shrew, Suncus murinus (1985), Nippon Chikusan Gakkai Ho, 56, 962-970.
[Siocum 1991] Siocum, R.D.; Richardson, D.P. Purification and characterization of ornithine transcarbamoylase from pea (Pisum sativum L.) (1991), Plant Physiol., 96, 262-268.
[De Ruiter 1985] De Ruiter, H.; Kollöffel, C. Properties of ornithine carbamoyltransferase from Pisum sativum L. (1985), Plant Physiol., 77, 695-699.
[Mori 1977] Mori, M.; Aoyagi, K.; Tatibana, M.; Ishikawa, T.; Ishii, H. N delta-(phosphonacetyl)-L-ornithine, a potent transition state analogue inhibitor of ornithine carbamoyltransferase (1977), Biochem. Biophys. Res. Commun., 76, 900-904.
[Eid 1974] Eid, S.; Waly, Y.; Abdelal, A.T. Separation and properties of two ornithine carbamoyltransferases from Pisum sativum seedlings (1974), Phytochemistry, 13, 99-102.
[Abdelal 1977] Abdelal, A.T.H.; Kennedy, E.H.; Nainan, O. Ornithine transcarbamylase from Salmonella typhimurium: purification, subunit composition, kinetic analysis, and immunological cross-reactivity (1977), J. Bacteriol., 129, 1387-1396.
[Marshall 1980] Marshall, M.; Cohen, P.P. The essential sulfhydryl group of ornithine transcarbamylases. Reaction with anionic, aromatic disulfides and properties of its cyano derivative (1980), J. Biol. Chem., 255, 7291-7295.
[Legrain 1997] Legrain, C.; Villeret, V.; Roovers, M.; Gigot, D.; Dideberg, O.; Pierard, A.; Glansdorff, N. Biochemical characterization of ornithine carbamoyltransferase from Pyrococcus furiosus (1997), Eur. J. Biochem., 247, 1046-1055.
[Sanchez 1997] Sanchez, R.; Baetens, M.; Van De Casteele, M.; Roovers, M.; Legrain, C.; Glansdorff, N. Ornithine carbamoyltransferase from the extreme thermophile Thermus thermophilus. Analysis of the gene and characterization of the protein (1997), Eur. J. Biochem., 248, 466-474.
[Lee 1998] Lee, Y.; Jun, B.O.; Kim, S.G.; Kwon, Y.M. Purification of ornithine carbamyltransferase from kidney bean (Phaseolus vulgaris) leaves and comparison of the properties of the enzyme from canavanine-containing and -deficient plants (1998), Planta, 205, 375-379.
[Villeret 1998] Villeret, V.; Clantin, B.; Tricot, C.; Legrain, C.; Roovers, M.; Stalon, V.; Glansdorff, N.; Van Beeumen, J. The crystal structure of Pyrococcus furiosus ornithine carbamoyltransferase reveals a key role for oligomerization in enzyme stability at extremely high temperatures (1998), Proc. Natl. Acad. Sci. USA, 95, 2801-2806.
[Lee 2000] Lee, Y.; Kwon, Y.M. Identification of an isoform of ornithine carbamoyltransferase that can effectively utilize canaline as a substrate from the leaves of Canavalia lineata (2000), Plant Sci., 151, 145-151.
[Roovers 2001] Roovers, M.; Sanchez, R.; Legrain, C.; Glansdorff, N. Experimental evolution of enzyme temperature activity profile: selection in vivo and characterization of low-temperature-adapted mutants of Pyrococcus furiosus ornithine carbamoyltransferase (2001), J. Bacteriol., 183, 1101-1105.
[Lee 2001] Lee, Y.; Choi, Y.A.; Hwang, I.D.; Kim, S.G.; Kwon, Y.M. cDNA cloning of two isoforms of ornithine carbamoyltransferase from Canavalia lineata leaves and the effect of site-directed mutagenesis of the carbamoyl phosphate binding site (2001), Plant Mol. Biol., 46, 651-660.
[Massant 2003] Massant, J.; Wouters, J.; Glansdorff, N. Refined structure of Pyrococcus furiosus ornithine carbamoyltransferase at 1.87 A (2003), Acta Crystallogr. Sect. D, 59, 2140-2149.
[Templeton 2005] Templeton, M.D.; Reinhardt, L.A.; Collyer, C.A.; Mitchell, R.E.; Cleland, W.W. Kinetic analysis of the L-L-ornithine transcarbamoylase from Pseudomonas savastanoi pv. phaseolicola that is resistant to the transition state analogue (R)-N delta-(N'-sulfodiaminophosphinyl)-L-L-ornithine (2005), Biochemistry, 44, 4408-4415.
[Xu 2003] Xu, Y.; Feller, G.; Gerday, C.; Glansdorff, N. Metabolic enzymes from psychrophilic bacteria: challenge of adaptation to low temperatures in L-ornithine carbamoyltransferase from Moritella abyssi (2003), J. Bacteriol., 185, 2161-2168.
[De Gregorio 2003] De Gregorio, A.; Battistutta, R.; Arena, N.; Panzalorto, M.; Francescato, P.; Valentini, G.; Bruno, G.; Zanotti, G. Functional and structural characterization of ovine ornithine transcarbamoylase (2003), Org. Biomol. Chem., 1, 3178-3185.
[Timm 1992] Timm, J.; Van Rompaey, I.; Tricot, C.; Massaer, M.; Haeseleer, F.; Fauconnier, A.; Stalon, V.; Bollen, A.; Jacobs, P. Molecular cloning, characterization and purification of ornithine carbamoyltransferase from Mycobacterium bovis BCG (1992), Mol. Gen. Genet., 234, 475-480.
[Galkin 2009] Galkin, A.; Kulakova, L.; Wu, R.; Gong, M.; Dunaway-Mariano, D.; Herzberg, O. X-ray structure and kinetic properties of ornithine transcarbamoylase from the human parasite Giardia lamblia (2009), Proteins Struct. Funct. Bioinform., 76, 1049-1053.
[Chen 2011] Chen, J.; Cheng, C.; Xia, Y.; Zhao, H.; Fang, C.; Shan, Y.; Wu, B.; Fang, W. Lmo0036, an ornithine and putrescine carbamoyltransferase in Listeria monocytogenes, participates in arginine deiminase and agmatine deiminase pathways and mediates acid tolerance (2011), Microbiology, 157, 3150-3161.
[Massant 2004] Massant, J.; Glansdorff, N. Metabolic channelling of carbamoyl phosphate in the hyperthermophilic archaeon Pyrococcus furiosus: dynamic enzyme-enzyme interactions involved in the formation of the channelling complex (2004), Biochem. Soc. Trans., 32, 306-309.
[Roovers 1997] Roovers, M.; Hethke, C.; Legrain, C.; Thomm, M.; Glansdorff, N. Isolation of the gene encoding Pyrococcus furiosus ornithine carbamoyltransferase and study of its expression profile in vivo and in vitro (1997), Eur. J. Biochem., 247, 1038-1045.
[Van de Casteele 1990] Van de Casteele, M.; Demarez, M.; Legrain, C.; Glansdorff, N.; Pierard, A. Pathways of arginine biosynthesis in extreme thermophilic archaeo- and eubacteria (1990), J. Gen. Microbiol., 136, 1177-1183.
[Sundaresan 2015] Sundaresan, R.; Ebihara, A.; Kuramitsu, S.; Yokoyama, S.; Kumarevel, T.; Ponnuraj, K. Crystal structure analysis of ornithine transcarbamylase from Thermus thermophilus - HB8 provides insights on the plasticity of the active site (2015), Biochem. Biophys. Res. Commun., 465, 174-179.
[Zhao 2014] Zhao, W.; Zhou, X.; Lu, Y.; Peng, Y.; Lin, Z.; Lin, J.; Yang, L.; Yin, X.; Zhao, D. Mycobacterium bovis ornithine carbamoyltransferase, MB1684, induces proinflammatory cytokine gene expression by activating NF-kappaB in macrophages (2014), DNA Cell Biol., 33, 311-319.
[Massant 2002] Massant, J.; Verstreken, P.; Durbec, V.; Kholti, A.; Legrain, C.; Beeckmans, S.; Cornelis, P.; Glansdorff, N. Metabolic channeling of carbamoyl phosphate, a thermolabile intermediate Evidence for physical interaction between carbamate kinase-like carbamoyl-phosphate synthetase and ornithine carbamoyltransferase from the hyperthermophile Pyrococcus furiosus (2002), J. Biol. Chem., 277, 18517-18522 .